GRHL2: pathway-derived functional interactions
Reactome functional interaction network. Organism: Homo sapiens.

GRHL2 is acted on by [expression control] EP300, POU2F2.